Saibokuto extract (JP18)
KEGG drug D06966
Also called: Saibokuto

[Properties]
  Component: Bupleurum root, Pinellia tuber, Poria sclerotium, Scutellaria root, Magnolia bark, Jujube, Ginseng, Glycyrrhiza, Perilla herb, Ginger

[Efficacy]
  Antiasthmatic, Anti-inflammatory, Antitussive, Sedative

[Classification]
  Therapeutic category of drugs in Japan > 5  Crude drugs and Chinese medicine formulations > 52  Traditional Chinese medicines > 520  Traditional Chinese medicines > 5200  Traditional Chinese medicines
  Classification of Japanese OTC drugs > Kampo preparations > 78 Kampo formulas (210 formulas)
  Risk category of Japanese OTC drugs > Second-class OTC drugs > TCM formulas > Saibokuto
  Traditional Chinese Medicine in Japan > Formulas > Formulas for clearing heat > Formulas for clearing heat
  Traditional Chinese Medicine in Japan > Formulas > Formulas for Qi > Formulas for regulating Qi
  Traditional Chinese Medicine in Japan > Formulas > Formulas for dampness > Cough suppressant and expectorant formulas
  Drugs listed in the Japanese Pharmacopoeia > Crude drugs

[Comment]
  Therapeutic category: 5200
  Product: D06966<JP>

[Cross-references]
  PubChem: 51091308
